MNXR172925: prostamide/prostaglandin F2alpha synthase

Reaction: prostamide F2alpha (MNXM6398) + Glutaredoxin (oxidized) (MNXM729075) = prostamide H2 (MNXM6399) + Glutaredoxin (reduced) (MNXM741333)
Mass and charge balanced.
Compounds:
- prostamide F2alpha (MNXM6398; chebi:53081), C22H39NO5, charge 0, SMILES CCCCC[C@H](O)/C=C/[C@@H]1[C@@H](C/C=C\CCCC(=O)NCCO)[C@@H](O)C[C@H]1O
- Glutaredoxin (oxidized) (MNXM729075; biggM:grxox), C6H7NO2S2*2, charge 0, SMILES [*]C(=O)C1CSSCC([*])C(=O)N1
- prostamide H2 (MNXM6399; chebi:53082), C22H37NO5, charge 0, SMILES CCCCC[C@H](O)/C=C/[C@@H]1[C@@H](C/C=C\CCCC(=O)NCCO)[C@@H]2C[C@H]1OO2
- Glutaredoxin (reduced) (MNXM741333; biggM:grxrd), C6H9NO2S2*2, charge 0, SMILES [*]C(=O)C(CS)NC(=O)C([*])CS
EC numbers: 1.11.1.20 (prostamide/prostaglandin F2alpha synthase)

The same reaction in each source database:
- SABIO-RK 15152: Reduced thioredoxin + Prostamide H2 = Oxidized thioredoxin + Prostamide F2alpha
